Relations of Homo sapiens ARHGAP12 in Comparative Toxicogenomics Database, through Pathway Commons
Pathway Commons computed the links between genes from records about chemicals. Many just mean that two genes share a chemical or a treatment in the cited papers.

ARHGAP12 is affected by (+)-catechin [PMID 24763279]; (-)-epigallocatechin 3-gallate [PMID 22079256]; 4,4'-sulfonyldiphenol [PMID 31601247]; Arsenic [PMID 25304211]; CGP 52608 [PMID 28238834]; FR900359 [PMID 37730182]; S-(1,2-dichlorovinyl)-L-cysteine [PMID 35811015]; all-trans-retinoic acid [PMID 33167477]; aristolochic acid A [PMID 33212167]; benzo[a]pyrene [PMID 27901495]; benzo[a]pyrene diol epoxide I [PMID 19150397, 20382639]; bis(2-chloroethyl) sulfide [PMID 19845377]; bisphenol A [PMID 25181051, 29275510, 36232920]; caffeine [PMID 35688186]; cobalt dichloride [PMID 19376846]; crocidolite asbestos [PMID 29523930]; dicrotophos [PMID 28302478]; formaldehyde [PMID 20655997]; ivermectin [PMID 32959892]; lipopolysaccharide [PMID 35811015]; melphalan [PMID 22363485]; paracetamol [PMID 21420995]; perfluorooctane-1-sulfonic acid [PMID 27153767]; potassium chromate [PMID 22079256]; sodium arsenite [PMID 28589171, 30528433, 34032870].
ARHGAP12 is affected by sunitinib [PMID 31533062]; valproic acid [PMID 23179753, 25979313].
ARHGAP12 is in a complex with RORA.